Inulin (part 7 of 9)
Mus musculus, Comparative Toxicogenomics Database, MeSH D007444

- [perfluorooctane sulfonic acid co-treated with Inulin] results in increased expression of PPP1CC mRNA (PMID 36331819)
- [perfluorooctane sulfonic acid co-treated with Inulin] results in decreased expression of PPP1R13B mRNA (PMID 36331819)
- [perfluorooctane sulfonic acid co-treated with Inulin] results in increased expression of PPP1R14B mRNA (PMID 36331819)
- [perfluorooctane sulfonic acid co-treated with Inulin] results in decreased expression of PPP1R1B mRNA (PMID 36331819)
- [perfluorooctane sulfonic acid co-treated with Inulin] results in decreased expression of PPP1R3B mRNA (PMID 36331819)
- [perfluorooctane sulfonic acid co-treated with Inulin] results in decreased expression of PPP1R3G mRNA (PMID 36331819)
- [perfluorooctane sulfonic acid co-treated with Inulin] results in decreased expression of PPP1R9B mRNA (PMID 36331819)
- [perfluorooctane sulfonic acid co-treated with Inulin] results in decreased expression of PPP2R2B mRNA (PMID 36331819)
- [perfluorooctane sulfonic acid co-treated with Inulin] results in increased expression of PPP2R5C mRNA (PMID 36331819)
- [perfluorooctane sulfonic acid co-treated with Inulin] results in decreased expression of PPP2R5E mRNA (PMID 36331819)
- [perfluorooctane sulfonic acid co-treated with Inulin] results in increased expression of PPP5C mRNA (PMID 36331819)
- [perfluorooctane sulfonic acid co-treated with Inulin] results in decreased expression of PRCC mRNA (PMID 36331819)
- [perfluorooctane sulfonic acid co-treated with Inulin] results in decreased expression of PRDM2 mRNA (PMID 36331819)
- [perfluorooctane sulfonic acid co-treated with Inulin] results in increased expression of PRDX1 mRNA (PMID 36331819)
- [perfluorooctane sulfonic acid co-treated with Inulin] results in increased expression of PRDX2 mRNA (PMID 36331819)
- [perfluorooctane sulfonic acid co-treated with Inulin] results in increased expression of PRDX3 mRNA (PMID 36331819)
- [perfluorooctane sulfonic acid co-treated with Inulin] results in decreased expression of PRDX4 mRNA (PMID 36331819)
- [perfluorooctane sulfonic acid co-treated with Inulin] results in decreased expression of PRELP mRNA (PMID 36331819)
- [perfluorooctane sulfonic acid co-treated with Inulin] results in decreased expression of PREPL mRNA (PMID 36331819)
- [perfluorooctane sulfonic acid co-treated with Inulin] results in decreased expression of PRKAR1A mRNA (PMID 36331819)
- [perfluorooctane sulfonic acid co-treated with Inulin] results in decreased expression of PRLR mRNA (PMID 36331819)
- [perfluorooctane sulfonic acid co-treated with Inulin] results in increased expression of PRMT9 mRNA (PMID 36331819)
- [perfluorooctane sulfonic acid co-treated with Inulin] results in increased expression of PRNP mRNA (PMID 36331819)
- [perfluorooctane sulfonic acid co-treated with Inulin] results in decreased expression of PROB1 mRNA (PMID 36331819)
- [perfluorooctane sulfonic acid co-treated with Inulin] results in increased expression of PRODH2 mRNA (PMID 36331819)
- [perfluorooctane sulfonic acid co-treated with Inulin] results in decreased expression of PROM1 mRNA (PMID 36331819)
- [perfluorooctane sulfonic acid co-treated with Inulin] results in increased expression of PRPF19 mRNA (PMID 36331819)
- [perfluorooctane sulfonic acid co-treated with Inulin] results in increased expression of PRR5 mRNA (PMID 36331819)
- [perfluorooctane sulfonic acid co-treated with Inulin] results in decreased expression of PRRC1 mRNA (PMID 36331819)
- [perfluorooctane sulfonic acid co-treated with Inulin] results in increased expression of PRRG2 mRNA (PMID 36331819)
- [perfluorooctane sulfonic acid co-treated with Inulin] results in decreased expression of PRRX1 mRNA (PMID 36331819)
- [perfluorooctane sulfonic acid co-treated with Inulin] results in increased expression of PRSS8 mRNA (PMID 36331819)
- [perfluorooctane sulfonic acid co-treated with Inulin] results in increased expression of PRUNE1 mRNA (PMID 36331819)
- [perfluorooctane sulfonic acid co-treated with Inulin] results in increased expression of PRXL2A mRNA (PMID 36331819)
- [perfluorooctane sulfonic acid co-treated with Inulin] results in increased expression of PRXL2B mRNA (PMID 36331819)
- [perfluorooctane sulfonic acid co-treated with Inulin] results in increased expression of PSMA1 mRNA (PMID 36331819)
- [perfluorooctane sulfonic acid co-treated with Inulin] results in increased expression of PSMA4 mRNA (PMID 36331819)
- [perfluorooctane sulfonic acid co-treated with Inulin] results in increased expression of PSMA5 mRNA (PMID 36331819)
- [perfluorooctane sulfonic acid co-treated with Inulin] results in increased expression of PSMA7 mRNA (PMID 36331819)
- [perfluorooctane sulfonic acid co-treated with Inulin] results in increased expression of PSMB5 mRNA (PMID 36331819)
- [perfluorooctane sulfonic acid co-treated with Inulin] results in increased expression of PSMB7 mRNA (PMID 36331819)
- [perfluorooctane sulfonic acid co-treated with Inulin] results in increased expression of PSMB9 mRNA (PMID 36331819)
- [perfluorooctane sulfonic acid co-treated with Inulin] results in increased expression of PSMD14 mRNA (PMID 36331819)
- [perfluorooctane sulfonic acid co-treated with Inulin] results in increased expression of PSMD5 mRNA (PMID 36331819)
- [perfluorooctane sulfonic acid co-treated with Inulin] results in increased expression of PSME1 mRNA (PMID 36331819)
- [perfluorooctane sulfonic acid co-treated with Inulin] results in increased expression of PSME2 mRNA (PMID 36331819)
- [perfluorooctane sulfonic acid co-treated with Inulin] results in increased expression of PSMF1 mRNA (PMID 36331819)
- [perfluorooctane sulfonic acid co-treated with Inulin] results in decreased expression of PTCD2 mRNA (PMID 36331819)
- [perfluorooctane sulfonic acid co-treated with Inulin] results in increased expression of PTDSS1 mRNA (PMID 36331819)
- [perfluorooctane sulfonic acid co-treated with Inulin] results in decreased expression of PTGER2 mRNA (PMID 36331819)
- [perfluorooctane sulfonic acid co-treated with Inulin] results in decreased expression of PTGIS mRNA (PMID 36331819)
- [perfluorooctane sulfonic acid co-treated with Inulin] results in decreased expression of PTH1R mRNA (PMID 36331819)
- [perfluorooctane sulfonic acid co-treated with Inulin] results in decreased expression of PTMA mRNA (PMID 36331819)
- [perfluorooctane sulfonic acid co-treated with Inulin] results in increased expression of PTP4A3 mRNA (PMID 36331819)
- [perfluorooctane sulfonic acid co-treated with Inulin] results in increased expression of PTPMT1 mRNA (PMID 36331819)
- [perfluorooctane sulfonic acid co-treated with Inulin] results in decreased expression of PTPRE mRNA (PMID 36331819)
- [perfluorooctane sulfonic acid co-treated with Inulin] results in decreased expression of PTPRG mRNA (PMID 36331819)
- [perfluorooctane sulfonic acid co-treated with Inulin] results in increased expression of PTRH2 mRNA (PMID 36331819)
- [perfluorooctane sulfonic acid co-treated with Inulin] results in increased expression of PUSL1 mRNA (PMID 36331819)
- [perfluorooctane sulfonic acid co-treated with Inulin] results in decreased expression of PXK mRNA (PMID 36331819)
- [perfluorooctane sulfonic acid co-treated with Inulin] results in increased expression of PYCR3 mRNA (PMID 36331819)
- [perfluorooctane sulfonic acid co-treated with Inulin] results in decreased expression of PYGB mRNA (PMID 36331819)
- [perfluorooctane sulfonic acid co-treated with Inulin] results in increased expression of PYROXD2 mRNA (PMID 36331819)
- [perfluorooctane sulfonic acid co-treated with Inulin] results in decreased expression of PZP mRNA (PMID 36331819)
- [perfluorooctane sulfonic acid co-treated with Inulin] results in decreased expression of QSOX1 mRNA (PMID 36331819)
- [perfluorooctane sulfonic acid co-treated with Inulin] results in increased expression of QTRT1 mRNA (PMID 36331819)
- [perfluorooctane sulfonic acid co-treated with Inulin] results in decreased expression of RAB11B-PS2 mRNA (PMID 36331819)
- [perfluorooctane sulfonic acid co-treated with Inulin] results in decreased expression of RAB1A mRNA (PMID 36331819)
- [perfluorooctane sulfonic acid co-treated with Inulin] results in increased expression of RAB1B mRNA (PMID 36331819)
- [perfluorooctane sulfonic acid co-treated with Inulin] results in decreased expression of RAB23 mRNA (PMID 36331819)
- [perfluorooctane sulfonic acid co-treated with Inulin] results in increased expression of RAB34 mRNA (PMID 36331819)
- [perfluorooctane sulfonic acid co-treated with Inulin] results in decreased expression of RAB6A mRNA (PMID 36331819)
- [perfluorooctane sulfonic acid co-treated with Inulin] results in decreased expression of RABGAP1 mRNA (PMID 36331819)
- [perfluorooctane sulfonic acid co-treated with Inulin] results in increased expression of RAD54B mRNA (PMID 36331819)
- [perfluorooctane sulfonic acid co-treated with Inulin] results in decreased expression of RAET1D mRNA (PMID 36331819)
- [perfluorooctane sulfonic acid co-treated with Inulin] results in increased expression of RALBP1 mRNA (PMID 36331819)
- [perfluorooctane sulfonic acid co-treated with Inulin] results in decreased expression of RALGPS2 mRNA (PMID 36331819)
- [perfluorooctane sulfonic acid co-treated with Inulin] results in decreased expression of RAMP1 mRNA (PMID 36331819)
- [perfluorooctane sulfonic acid co-treated with Inulin] results in decreased expression of RAMP3 mRNA (PMID 36331819)
- [perfluorooctane sulfonic acid co-treated with Inulin] results in increased expression of RAN mRNA (PMID 36331819)
- [perfluorooctane sulfonic acid co-treated with Inulin] results in decreased expression of RANBP10 mRNA (PMID 36331819)
- [perfluorooctane sulfonic acid co-treated with Inulin] results in increased expression of RAPGEF4 mRNA (PMID 36331819)
- [perfluorooctane sulfonic acid co-treated with Inulin] results in increased expression of RARRES1 mRNA (PMID 36331819)
- [perfluorooctane sulfonic acid co-treated with Inulin] results in increased expression of RARS2 mRNA (PMID 36331819)
- [perfluorooctane sulfonic acid co-treated with Inulin] results in decreased expression of RASAL1 mRNA (PMID 36331819)
- [perfluorooctane sulfonic acid co-treated with Inulin] results in decreased expression of RASGEF1B mRNA (PMID 36331819)
- [perfluorooctane sulfonic acid co-treated with Inulin] results in increased expression of RASGRP2 mRNA (PMID 36331819)
- [perfluorooctane sulfonic acid co-treated with Inulin] results in decreased expression of RASSF9 mRNA (PMID 36331819)
- [perfluorooctane sulfonic acid co-treated with Inulin] results in increased expression of RB1 mRNA (PMID 36331819)
- [perfluorooctane sulfonic acid co-treated with Inulin] results in decreased expression of RBBP6 mRNA (PMID 36331819)
- [perfluorooctane sulfonic acid co-treated with Inulin] results in decreased expression of RBM14 mRNA (PMID 36331819)
- [perfluorooctane sulfonic acid co-treated with Inulin] results in decreased expression of RBM15 mRNA (PMID 36331819)
- [perfluorooctane sulfonic acid co-treated with Inulin] results in decreased expression of RBM15B mRNA (PMID 36331819)
- [perfluorooctane sulfonic acid co-treated with Inulin] results in decreased expression of RBM19 mRNA (PMID 36331819)
- [perfluorooctane sulfonic acid co-treated with Inulin] results in decreased expression of RBM26 mRNA (PMID 36331819)
- [perfluorooctane sulfonic acid co-treated with Inulin] results in decreased expression of RBM5 mRNA (PMID 36331819)
- [perfluorooctane sulfonic acid co-treated with Inulin] results in decreased expression of RBMS1 mRNA (PMID 36331819)
- [perfluorooctane sulfonic acid co-treated with Inulin] results in decreased expression of RBP1 mRNA (PMID 36331819)
- [perfluorooctane sulfonic acid co-treated with Inulin] results in decreased expression of RCC2 mRNA (PMID 36331819)
- [perfluorooctane sulfonic acid co-treated with Inulin] results in decreased expression of RCE1 mRNA (PMID 36331819)
- [perfluorooctane sulfonic acid co-treated with Inulin] results in decreased expression of RCN3 mRNA (PMID 36331819)
- [perfluorooctane sulfonic acid co-treated with Inulin] results in increased expression of RD3 mRNA (PMID 36331819)
- [perfluorooctane sulfonic acid co-treated with Inulin] results in increased expression of RDH10 mRNA (PMID 36331819)
- [perfluorooctane sulfonic acid co-treated with Inulin] results in increased expression of RDH11 mRNA (PMID 36331819)
- [perfluorooctane sulfonic acid co-treated with Inulin] results in decreased expression of RDH13 mRNA (PMID 36331819)
- [perfluorooctane sulfonic acid co-treated with Inulin] results in increased expression of RDH16 mRNA (PMID 36331819)
- [perfluorooctane sulfonic acid co-treated with Inulin] results in decreased expression of RDH5 mRNA (PMID 36331819)
- [perfluorooctane sulfonic acid co-treated with Inulin] results in increased expression of REC114 mRNA (PMID 36331819)
- [perfluorooctane sulfonic acid co-treated with Inulin] results in increased expression of REC8 mRNA (PMID 36331819)
- [perfluorooctane sulfonic acid co-treated with Inulin] results in increased expression of REEP4 mRNA (PMID 36331819)
- [perfluorooctane sulfonic acid co-treated with Inulin] results in increased expression of REEP5 mRNA (PMID 36331819)
- [perfluorooctane sulfonic acid co-treated with Inulin] results in increased expression of REEP6 mRNA (PMID 36331819)
- Inulin affects the localization of and affects the activity of RELA protein (PMID 16049962)
- [perfluorooctane sulfonic acid co-treated with Inulin] results in decreased expression of RELN mRNA (PMID 36331819)
- [perfluorooctane sulfonic acid co-treated with Inulin] results in decreased expression of REPS1 mRNA (PMID 36331819)
- [perfluorooctane sulfonic acid co-treated with Inulin] results in increased expression of RER1 mRNA (PMID 36331819)
- [perfluorooctane sulfonic acid co-treated with Inulin] results in decreased expression of RETREG1 mRNA (PMID 36331819)
- [perfluorooctane sulfonic acid co-treated with Inulin] results in increased expression of RETSAT mRNA (PMID 36331819)
- [perfluorooctane sulfonic acid co-treated with Inulin] results in increased expression of REXO2 mRNA (PMID 36331819)
- [perfluorooctane sulfonic acid co-treated with Inulin] results in increased expression of RFC3 mRNA (PMID 36331819)
- [perfluorooctane sulfonic acid co-treated with Inulin] results in decreased expression of RFTN1 mRNA (PMID 36331819)
- [perfluorooctane sulfonic acid co-treated with Inulin] results in decreased expression of RFXAP mRNA (PMID 36331819)
- [perfluorooctane sulfonic acid co-treated with Inulin] results in increased expression of RGN mRNA (PMID 36331819)
- [perfluorooctane sulfonic acid co-treated with Inulin] results in decreased expression of RGS16 mRNA (PMID 36331819)
- [perfluorooctane sulfonic acid co-treated with Inulin] results in decreased expression of RGS5 mRNA (PMID 36331819)
- [perfluorooctane sulfonic acid co-treated with Inulin] results in increased expression of RHBDD2 mRNA (PMID 36331819)
- [perfluorooctane sulfonic acid co-treated with Inulin] results in decreased expression of RHBDL3 mRNA (PMID 36331819)
- [perfluorooctane sulfonic acid co-treated with Inulin] results in increased expression of RHBG mRNA (PMID 36331819)
- [perfluorooctane sulfonic acid co-treated with Inulin] results in decreased expression of RHOC mRNA (PMID 36331819)
- [perfluorooctane sulfonic acid co-treated with Inulin] results in decreased expression of RHOJ mRNA (PMID 36331819)
- [perfluorooctane sulfonic acid co-treated with Inulin] results in decreased expression of RHPN2 mRNA (PMID 36331819)
- [perfluorooctane sulfonic acid co-treated with Inulin] results in decreased expression of RIC8A mRNA (PMID 36331819)
- [perfluorooctane sulfonic acid co-treated with Inulin] results in increased expression of RIOK2 mRNA (PMID 36331819)
- [perfluorooctane sulfonic acid co-treated with Inulin] results in increased expression of RIPPLY3 mRNA (PMID 36331819)
- [perfluorooctane sulfonic acid co-treated with Inulin] results in increased expression of RIT1 mRNA (PMID 36331819)
- [perfluorooctane sulfonic acid co-treated with Inulin] results in increased expression of RMND1 mRNA (PMID 36331819)
- [perfluorooctane sulfonic acid co-treated with Inulin] results in decreased expression of RNASE4 mRNA (PMID 36331819)
- [perfluorooctane sulfonic acid co-treated with Inulin] results in decreased expression of RNASE6 mRNA (PMID 36331819)
- [perfluorooctane sulfonic acid co-treated with Inulin] results in decreased expression of RNASEL mRNA (PMID 36331819)
- [perfluorooctane sulfonic acid co-treated with Inulin] results in decreased expression of RNF103 mRNA (PMID 36331819)
- [perfluorooctane sulfonic acid co-treated with Inulin] results in decreased expression of RNF111 mRNA (PMID 36331819)
- [perfluorooctane sulfonic acid co-treated with Inulin] results in increased expression of RNF130 mRNA (PMID 36331819)
- [perfluorooctane sulfonic acid co-treated with Inulin] results in increased expression of RNF181 mRNA (PMID 36331819)
- [perfluorooctane sulfonic acid co-treated with Inulin] results in decreased expression of RNF19A mRNA (PMID 36331819)
- [perfluorooctane sulfonic acid co-treated with Inulin] results in decreased expression of RNF213 mRNA (PMID 36331819)
- [perfluorooctane sulfonic acid co-treated with Inulin] results in decreased expression of RNF225 mRNA (PMID 36331819)
- [perfluorooctane sulfonic acid co-treated with Inulin] results in decreased expression of RNF39 mRNA (PMID 36331819)
- [perfluorooctane sulfonic acid co-treated with Inulin] results in increased expression of ROGDI mRNA (PMID 36331819)
- [perfluorooctane sulfonic acid co-treated with Inulin] results in increased expression of ROPN1L mRNA (PMID 36331819)
- [perfluorooctane sulfonic acid co-treated with Inulin] results in increased expression of RPA3 mRNA (PMID 36331819)
- [perfluorooctane sulfonic acid co-treated with Inulin] results in decreased expression of RPAP1 mRNA (PMID 36331819)
- [perfluorooctane sulfonic acid co-treated with Inulin] results in increased expression of RPAP2 mRNA (PMID 36331819)
- [perfluorooctane sulfonic acid co-treated with Inulin] results in decreased expression of RPAP3 mRNA (PMID 36331819)
- [perfluorooctane sulfonic acid co-treated with Inulin] results in increased expression of RPL10A mRNA (PMID 36331819)
- [perfluorooctane sulfonic acid co-treated with Inulin] results in increased expression of RPL12 mRNA (PMID 36331819)
- [perfluorooctane sulfonic acid co-treated with Inulin] results in increased expression of RPL13 mRNA (PMID 36331819)
- [perfluorooctane sulfonic acid co-treated with Inulin] results in increased expression of RPL15 mRNA (PMID 36331819)
- [perfluorooctane sulfonic acid co-treated with Inulin] results in increased expression of RPL19 mRNA (PMID 36331819)
- [perfluorooctane sulfonic acid co-treated with Inulin] results in increased expression of RPL21 mRNA (PMID 36331819)
- [perfluorooctane sulfonic acid co-treated with Inulin] results in increased expression of RPL22 mRNA (PMID 36331819)
- [perfluorooctane sulfonic acid co-treated with Inulin] results in increased expression of RPL23A mRNA (PMID 36331819)
- [perfluorooctane sulfonic acid co-treated with Inulin] results in increased expression of RPL32 mRNA (PMID 36331819)
- [perfluorooctane sulfonic acid co-treated with Inulin] results in increased expression of RPL35 mRNA (PMID 36331819)
- [perfluorooctane sulfonic acid co-treated with Inulin] results in increased expression of RPL36 mRNA (PMID 36331819)
- [perfluorooctane sulfonic acid co-treated with Inulin] results in increased expression of RPL36A mRNA (PMID 36331819)
- [perfluorooctane sulfonic acid co-treated with Inulin] results in increased expression of RPL7A-PS10 mRNA (PMID 36331819)
- [perfluorooctane sulfonic acid co-treated with Inulin] results in increased expression of RPLP0 mRNA (PMID 36331819)
- [perfluorooctane sulfonic acid co-treated with Inulin] results in increased expression of RPLP1 mRNA (PMID 36331819)
- [perfluorooctane sulfonic acid co-treated with Inulin] results in increased expression of RPS15 mRNA (PMID 36331819)
- [perfluorooctane sulfonic acid co-treated with Inulin] results in increased expression of RPS17 mRNA (PMID 36331819)
- [perfluorooctane sulfonic acid co-treated with Inulin] results in increased expression of RPS6KA1 mRNA (PMID 36331819)
- [perfluorooctane sulfonic acid co-treated with Inulin] results in decreased expression of RPS6KA3 mRNA (PMID 36331819)
- [perfluorooctane sulfonic acid co-treated with Inulin] results in decreased expression of RRAD mRNA (PMID 36331819)
- [perfluorooctane sulfonic acid co-treated with Inulin] results in decreased expression of RRAGD mRNA (PMID 36331819)
- [perfluorooctane sulfonic acid co-treated with Inulin] results in increased expression of RRAS mRNA (PMID 36331819)
- [perfluorooctane sulfonic acid co-treated with Inulin] results in decreased expression of RREB1 mRNA (PMID 36331819)
- [perfluorooctane sulfonic acid co-treated with Inulin] results in increased expression of RRM2B mRNA (PMID 36331819)
- [perfluorooctane sulfonic acid co-treated with Inulin] results in decreased expression of RRP36 mRNA (PMID 36331819)
- [perfluorooctane sulfonic acid co-treated with Inulin] results in decreased expression of RSBN1 mRNA (PMID 36331819)
- [perfluorooctane sulfonic acid co-treated with Inulin] results in increased expression of RSL1D1 mRNA (PMID 36331819)
- [perfluorooctane sulfonic acid co-treated with Inulin] results in decreased expression of RSPO3 mRNA (PMID 36331819)
- [perfluorooctane sulfonic acid co-treated with Inulin] results in decreased expression of RSRP1 mRNA (PMID 36331819)
- [perfluorooctane sulfonic acid co-treated with Inulin] results in decreased expression of RTL6 mRNA (PMID 36331819)
- [perfluorooctane sulfonic acid co-treated with Inulin] results in decreased expression of RTN4RL1 mRNA (PMID 36331819)
- [perfluorooctane sulfonic acid co-treated with Inulin] results in increased expression of RUSC1 mRNA (PMID 36331819)
- [perfluorooctane sulfonic acid co-treated with Inulin] results in decreased expression of RXRA mRNA (PMID 36331819)
- [perfluorooctane sulfonic acid co-treated with Inulin] results in decreased expression of RXRB mRNA (PMID 36331819)
- [perfluorooctane sulfonic acid co-treated with Inulin] results in decreased expression of S1PR5 mRNA (PMID 36331819)
- [perfluorooctane sulfonic acid co-treated with Inulin] results in decreased expression of SAFB mRNA (PMID 36331819)
- [perfluorooctane sulfonic acid co-treated with Inulin] results in decreased expression of SALL1 mRNA (PMID 36331819)
- [perfluorooctane sulfonic acid co-treated with Inulin] results in decreased expression of SAMD9L mRNA (PMID 36331819)
- [perfluorooctane sulfonic acid co-treated with Inulin] results in increased expression of SAR1B mRNA (PMID 36331819)
- [perfluorooctane sulfonic acid co-treated with Inulin] results in increased expression of SARAF mRNA (PMID 36331819)
- [perfluorooctane sulfonic acid co-treated with Inulin] results in decreased expression of SASS6 mRNA (PMID 36331819)
- [perfluorooctane sulfonic acid co-treated with Inulin] results in increased expression of SBDS mRNA (PMID 36331819)
- [perfluorooctane sulfonic acid co-treated with Inulin] results in increased expression of SBK1 mRNA (PMID 36331819)
- [perfluorooctane sulfonic acid co-treated with Inulin] results in increased expression of SCAMP5 mRNA (PMID 36331819)
- [perfluorooctane sulfonic acid co-treated with Inulin] results in decreased expression of SCARA3 mRNA (PMID 36331819)
- [perfluorooctane sulfonic acid co-treated with Inulin] results in decreased expression of SCARB1 mRNA (PMID 36331819)
- [perfluorooctane sulfonic acid co-treated with Inulin] results in increased expression of SCD1 mRNA (PMID 36331819)
- [perfluorooctane sulfonic acid co-treated with Inulin] results in decreased expression of SCYL3 mRNA (PMID 36331819)
- [perfluorooctane sulfonic acid co-treated with Inulin] results in decreased expression of SDC4 mRNA (PMID 36331819)
- [perfluorooctane sulfonic acid co-treated with Inulin] results in increased expression of SDCBP2 mRNA (PMID 36331819)
- [perfluorooctane sulfonic acid co-treated with Inulin] results in increased expression of SDHAF4 mRNA (PMID 36331819)
- [perfluorooctane sulfonic acid co-treated with Inulin] results in increased expression of SDR42E1 mRNA (PMID 36331819)
- [perfluorooctane sulfonic acid co-treated with Inulin] results in decreased expression of SDR9C7 mRNA (PMID 36331819)
- [perfluorooctane sulfonic acid co-treated with Inulin] results in decreased expression of SDSL mRNA (PMID 36331819)
- [perfluorooctane sulfonic acid co-treated with Inulin] results in increased expression of SEC11A mRNA (PMID 36331819)
- [perfluorooctane sulfonic acid co-treated with Inulin] results in increased expression of SEC14L2 mRNA (PMID 36331819)
- [perfluorooctane sulfonic acid co-treated with Inulin] results in decreased expression of SEC16A mRNA (PMID 36331819)
- [perfluorooctane sulfonic acid co-treated with Inulin] results in decreased expression of SEC23A mRNA (PMID 36331819)
- [perfluorooctane sulfonic acid co-treated with Inulin] results in decreased expression of SEC31A mRNA (PMID 36331819)
- [perfluorooctane sulfonic acid co-treated with Inulin] results in increased expression of SEC31B mRNA (PMID 36331819)
- [perfluorooctane sulfonic acid co-treated with Inulin] results in increased expression of SEC61B mRNA (PMID 36331819)
- [perfluorooctane sulfonic acid co-treated with Inulin] results in increased expression of SECISBP2L mRNA (PMID 36331819)
- [perfluorooctane sulfonic acid co-treated with Inulin] results in decreased expression of SECTM1A mRNA (PMID 36331819)
- [perfluorooctane sulfonic acid co-treated with Inulin] results in decreased expression of SEL1L mRNA (PMID 36331819)
- [perfluorooctane sulfonic acid co-treated with Inulin] results in decreased expression of SEL1L3 mRNA (PMID 36331819)
- [perfluorooctane sulfonic acid co-treated with Inulin] results in increased expression of SELENBP1 mRNA (PMID 36331819)
- [perfluorooctane sulfonic acid co-treated with Inulin] results in increased expression of SELENOF mRNA (PMID 36331819)
- [perfluorooctane sulfonic acid co-treated with Inulin] results in decreased expression of SEMA3G mRNA (PMID 36331819)
- [perfluorooctane sulfonic acid co-treated with Inulin] results in increased expression of SEMA4G mRNA (PMID 36331819)
- [perfluorooctane sulfonic acid co-treated with Inulin] results in decreased expression of SEMA5A mRNA (PMID 36331819)
- [perfluorooctane sulfonic acid co-treated with Inulin] results in increased expression of SEMA5B mRNA (PMID 36331819)
- [perfluorooctane sulfonic acid co-treated with Inulin] results in decreased expression of SEPTIN4 mRNA (PMID 36331819)
- [perfluorooctane sulfonic acid co-treated with Inulin] results in decreased expression of SEPTIN5 mRNA (PMID 36331819)
- [perfluorooctane sulfonic acid co-treated with Inulin] results in increased expression of SERINC2 mRNA (PMID 36331819)
- [perfluorooctane sulfonic acid co-treated with Inulin] results in decreased expression of SERPINA10 mRNA (PMID 36331819)
- [perfluorooctane sulfonic acid co-treated with Inulin] results in decreased expression of SERPINA11 mRNA (PMID 36331819)
- [perfluorooctane sulfonic acid co-treated with Inulin] results in decreased expression of SERPINA12 mRNA (PMID 36331819)
- [perfluorooctane sulfonic acid co-treated with Inulin] results in decreased expression of SERPINA1E mRNA (PMID 36331819)
- [perfluorooctane sulfonic acid co-treated with Inulin] results in decreased expression of SERPINA3K mRNA (PMID 36331819)
- [perfluorooctane sulfonic acid co-treated with Inulin] results in decreased expression of SERPINA3N mRNA (PMID 36331819)
- [perfluorooctane sulfonic acid co-treated with Inulin] results in increased expression of SERPINB1A mRNA (PMID 36331819)
- [perfluorooctane sulfonic acid co-treated with Inulin] results in increased expression of SERPINB1C mRNA (PMID 36331819)
- [perfluorooctane sulfonic acid co-treated with Inulin] results in increased expression of SERPINB6B mRNA (PMID 36331819)
- [perfluorooctane sulfonic acid co-treated with Inulin] results in increased expression of SERPINE2 mRNA (PMID 36331819)
- [perfluorooctane sulfonic acid co-treated with Inulin] results in decreased expression of SERTM1 mRNA (PMID 36331819)
- [perfluorooctane sulfonic acid co-treated with Inulin] results in decreased expression of SETD1B mRNA (PMID 36331819)
- [perfluorooctane sulfonic acid co-treated with Inulin] results in increased expression of SETD6 mRNA (PMID 36331819)
- [perfluorooctane sulfonic acid co-treated with Inulin] results in decreased expression of SF1 mRNA (PMID 36331819)
- [perfluorooctane sulfonic acid co-treated with Inulin] results in decreased expression of SF3A1 mRNA (PMID 36331819)
- [perfluorooctane sulfonic acid co-treated with Inulin] results in decreased expression of SF3A3 mRNA (PMID 36331819)
- [perfluorooctane sulfonic acid co-treated with Inulin] results in decreased expression of SF3B3 mRNA (PMID 36331819)
- [perfluorooctane sulfonic acid co-treated with Inulin] results in decreased expression of SFRP1 mRNA (PMID 36331819)
- [perfluorooctane sulfonic acid co-treated with Inulin] results in decreased expression of SFTPD mRNA (PMID 36331819)
- [perfluorooctane sulfonic acid co-treated with Inulin] results in decreased expression of SFXN3 mRNA (PMID 36331819)
- [perfluorooctane sulfonic acid co-treated with Inulin] results in decreased expression of SGMS2 mRNA (PMID 36331819)
